CPD-17399 (cpd37080) in ModelSEED biochemistry

formula C20H35O2R, charge 0; SMILES *C(=O)CCCCCCCCC/C=C\C[C@H](O)CC/C=C\CC

Synonyms: a [glycerolipid]-(11Z,17Z)-14R-hydroxy-eicosa-11,17-dienoate; a [glycerolipid]-(11Z,17Z)-14R-hydroxy-icosa-11,17-dienoate; a [glycerolipid]-auricolate; a [glycerolipid]-auricolic acid

MetaCyc CPD-17399

Formed in:
- H+ + RH + (11Z,17Z)-14R-hydroxy-icosa-11,17-dienoyl-CoA <=> CoA + CPD-17399 (rxn44829)
- O2 + 2 H+ + 2 FERROCYTOCHROME-B5 + CPD-17400 <=> 2 H2O + 2 FERRICYTOCHROME-B5 + CPD-17399 (rxn46979)